CYP158C1, Cytochrome P450 (MITE MITE0000150; uniprot F8K0I8, genpept AEW97391.1)

Cofactors: Heme, Fe
product found in vitro only

Reaction 1: biaryl bond formation
  O=c1c(-c2ccc(O)cc2)coc2cc(O)ccc12 => O=c1c(-c2ccc(O)c(-c3c(O)ccc4c(=O)c(-c5ccc(O)cc5)coc34)c2)coc2cc(O)ccc12
  reaction SMARTS: [#8:1]-[c:2]1[c:3][c:4][c:5]([c:6][c:7]1)-[c:8]1[c:9][o:10][c:11]2[c:12][c:13](-[#8:14])[c:15][c:16][c:17]2[c:18]1=[O:19]>>[#8:1]-[c:2]1[c:3][c:4][c:5]([c:6][c:7]1)-[c:8]1[c:9][o:10][c:11]2[c:17]([c:15](-[#8:16])[c:14][c:13][c:12]2[c:18]1=[O:19])-[c]1[c][c]([c][c][c]1-[#8])-[c]1[c][o][c]2[c][c](-[#8])[c][c][c]2[c]1=[O]
  evidence: In vitro assay; doi:10.3762/bjoc.18.113
Reaction 2: biaryl bond formation. Second reaction, leading to an alternative flavonoid dimerization.
  O=c1c(-c2ccc(O)cc2)coc2cc(O)ccc12 => O=c1c(-c2ccc(O)c(-c3cc(-c4coc5cc(O)ccc5c4=O)ccc3O)c2)coc2cc(O)ccc12
  reaction SMARTS: [#8:1]=[#6:2]1:[#6:19]2:[#6:13](:[#6:14]:[#6:15](:[#6:17]:[#6:18]:2)-[#8:16]):[#8:12]:[#6:11]:[#6:3]:1-[#6:4]1:[#6:10]:[#6:9]:[#6:7](-[#8:8]):[#6:6]:[#6:5]:1>>[#8:1]=[#6:2]1:[#6:3](-[#6:4]2:[#6:10]:[#6:9]:[#6:7](-[#8:8]):[#6:6](-[#6]3:[#6]:[#6](:[#6]:[#6]:[#6]:3-[#8])-[#6]3:[#6](:[#6]4:[#6]:[#6]:[#6](-[#8]):[#6]:[#6]:4:[#8]:[#6]:3)=[#8]):[#6:5]:2):[#6:11]:[#8:12]:[#6:13]2:[#6:14]:[#6:15](-[#8:16]):[#6:17]:[#6:18]:[#6:19]:1:2
  evidence: In vitro assay, Heterologous expression; doi:10.3762/bjoc.18.113

References: doi:10.3762/bjoc.18.113